Pathway figure: Narrative review of emerging roles for AKT-mTOR signaling in cancer radioimmunotherapy
Paper: Narrative review of emerging roles for AKT-mTOR signaling in cancer radioimmunotherapy. Changxian Shen, et al. Ann Transl Med. 2021 Oct;9(20):1596. PMC8576660, F2
Automatic matches of the figure's words to Homo sapiens gene names (unchecked): MYC, GSK3B, SRC, GRB10, GRB2, STAT3

Caption: Regulation of PD-L1 by the AKT-mTORC1 signaling pathway. AKT promotes PD-L1 gene transcription via GSK3β-myc and NF-κB, and PD-L1 protein stabilization via GSK3β. mTORC1 increases PD-L1 gene transcription through eIF-4E-mediated translation of PD-L1 gene transcription factors myc and HIF1α. It also increases PD-L1 protein stabilization through S6K1-β-TrCP and PD-L1 protein translation by promoting the association of PD-L1 mRNA with active polyribosomes. mTORC1 also elevates PD-L1 gene transcription through STAT3, which is activated by RTK and RAS-ERK signaling. RAS-ERK signaling promotes PD-L1 gene transcription via PD-L1 gene transcription factors myc, c-Jun, and HIF1α, and PD-L1 protein stabilization via GSK3β. Inhibition of mTORC1 by rapamycin (or rapalogs) results in paradoxical activation of both AKT and ERK signaling via S6K1 and GRB10 negative feedback loops. The specific mechanisms are detailed in the text.
